MNXR181208: alcohol dehydrogenase [NAD(P)+]

Reaction: H(+) + NADPH + Phellandral = NADP(+) + (-)-thujan-3-ol
Mass and charge balanced.
EC numbers: 1.1.1.71 (alcohol dehydrogenase [NAD(P)(+)])

The same reaction in each source database:
- ModelSEED rxn35872 (alcohol dehydrogenase [NAD(P)+]; ALCOHOL-DEHYDROGENASE-NADP+-RXN.c.metaexp.CPD-12467_CPD-14065_NADP_NADPH; alcohol dehydrogenase [NAD(P)]; alcohol:NAD(P)+ oxidoreductase; aldehyde reductase (NADPH/NADH); retinal reductase): NADP + (-)-thujan-3-ol = NADPH + H+ + 4-isopropylcyclohexenecarbaldehyde
